pank2 (ZFIN:ZDB-GENE-070112-1952)
GO-CAM causal activity model. Organism: Danio rerio.

Annotated activities:
- pank2 acts causally upstream of or within vasculature development [mutant phenotype: PMID 26476142]
- pank2 acts causally upstream of or within nervous system development [mutant phenotype: PMID 26476142]